1,2-dichloroethane degradation in Xanthobacter flavus

Class: Xenobiotic degradation

Sub-pathway: glycolate from 1,2-dichloroethane
Step 1 of 4: Haloalkane dehalogenase, gene dhlA, UniProt Q6Q3H0, EC 3.8.1.5
  1-haloalkane + H2O = a halide anion + a primary alcohol + H(+) [RHEA:19081]
  1,2-dichloroethane + H2O = 2-chloroethanol + chloride + H(+) [RHEA:25185]
  Regulation: Inhibited by thiol reagents such as p-chloromercuribenzoate and iodoacetamide.
